YrdX3 - Rhodospirillales
Rhodospirillales, RegPrecise 3

Regulator family: GntR/MocR
Regulator type: Transcription factor
Genomes: Gluconacetobacter diazotrophicus PAl 5 (8 genes); Acetobacter pasteurianus IFO 3283-01 (6 genes)
Most common sites: TTGTTTCC-(13)-TTGTATGG-(44)-TTGTATGG-(10)-CCATACAA, TTGTATGT-(14)-TTGTATGT-(45)-TTGTACTT-(10)-ACATACAA

Regulated gene orthologs, most conserved first:
- COG388 (Nitrilase/cyanide hydratase and apolipoprotein N-acyltransferase (EC 3.5.5.7)): 2 of 2 genomes (Gdia_2619, APA01_41660)
- COG2516 (Biotin synthase-related radical SAM domain protein): 2 of 2 genomes (Gdia_2620, APA01_41650)
- APA01_41640 (GCN5-related N-acetyltransferase): 2 of 2 genomes (Gdia_2621, APA01_41640)
- COG2144 (AIR synthase related protein/Selenophosphate synthetase-related): 2 of 2 genomes (Gdia_2622, APA01_41630)
- rfaG (Glycosyltransferase): 2 of 2 genomes (Gdia_2623, APA01_41620)
- trkA (FAD dependent oxidoreductase): 1 of 2 genomes (Gdia_2625)
